Guanethidine
Mus musculus, Comparative Toxicogenomics Database, MeSH D006145

Interactions in context:
- Guanethidine inhibits the reaction [Kainic Acid results in increased expression of SERPINE1 mRNA] (PMID 15850565)
